# trpS

Organism: Bacillus subtilis 168
Source: DBTBS 4.1

Genes
Genes Synonyms Direction Genome position Function COG ID
trpS
- 1218113..1219105 COG0180J

Operon evidence: Genome analysis
Reference: Chow KC & Wong JT (1988), Condon C, et al. (1996)
Comments: Transcriptional readthrough occurs at the stem-loop upstream of trpS if uncharged tryptophan tRNA binds to the T-box motif in the nascent mRNA transcript. The tRNA anticodon binds to the UGG codon in the sequence GAAUGGACU in the trpS leader mRNA.

Promoters

Binding factor Regulation Location Absolute position Binding seq.(cis-element) Experimental evidence
TrnD-Trp Positive ND 1219181..1219204 TGGAATAATCAGGGTGGTACCACG Condon C, et al. (1996): HM

Terminator

Terminator sequence Absolute position Position from stop codon Free energy [kcal/mol] Downstream of
ACGCTAATCAAAAAACCGCTCTTTGCAAAGAGCGGTTTTTTTCAGTTGAC
               >>>>>>>>    <<<<<<<<
1218085..1218104
9..28
-13.3
trpS
TGGTACCACGGTTCATTCGTCCCTTTTTTACAGGGGAAGAATGAGCCTTTTTTATTATGTTT
         >>>>>>>>>>>>>>>>      <<<<<<<<<<<<<<<<
1219144..1219181
-1068..-1031
-23.9
trpS
